Musante2017 - Switching behaviour of PP2A inhibition by ARPP-16 - mutual inhibitions and PKA inhibits MAST3 (BioModels BIOMD0000000644)

Organism: Mus sp.
Publication: PMID 28613156, doi:10.7554/eLife.24998

Musante2017 - Switching behaviour of PP2A inhibition by ARPP-16 - mutual inhibitions and PKA inhibits MAST3
This model is described in the article:
Reciprocal regulation of ARPP-16 by PKA and MAST3 kinases provides a cAMP-regulated switch in protein phosphatase 2A inhibition.
Musante V, Li L, Kanyo J, Lam TT, Colangelo CM, Cheng SK, Brody AH, Greengard P, Le Novère N, Nairn AC.
Elife 2017 Jun; 6:
Abstract:
ARPP-16, ARPP-19, and ENSA are inhibitors of protein phosphatase PP2A. ARPP-19 and ENSA phosphorylated by Greatwall kinase inhibit PP2A during mitosis. ARPP-16 is expressed in striatal neurons where basal phosphorylation by MAST3 kinase inhibits PP2A and regulates key components of striatal signaling. The ARPP-16/19 proteins were discovered as substrates for PKA, but the function of PKA phosphorylation is unknown. We find that phosphorylation by PKA or MAST3 mutually suppresses the ability of the other kinase to act on ARPP-16. Phosphorylation by PKA also acts to prevent inhibition of PP2A by ARPP-16 phosphorylated by MAST3. Moreover, PKA phosphorylates MAST3 at multiple sites resulting in its inhibition. Mathematical modeling highlights the role of these three regulatory interactions to create a switch-like response to cAMP. Together, the results suggest a complex antagonistic interplay between the control of ARPP-16 by MAST3 and PKA that creates a mechanism whereby cAMP mediates PP2A disinhibition.

Compartments: compartment (size 1)

Species
- A46: initial 9.8; fixed; PR:PR_P56212-2
- A88: initial 0.2; fixed; PR:PR_P56212-2
- M: initial 0.0093807; fixed; UniProt Q3U214 Mast3
- PKA: initial 0.01; fixed; UniProt P05132 Prkaca
- BB: initial 11.8162; fixed; PR:P56212-2
- Complex: initial 1.99587; fixed; GO:0000159

Rules and equations
- kmpp2a = (ModelValue_5 + ModelValue_6) / ModelValue_4
- BB = A46 + ModelValue_1 + kmpp2a
- Complex = (BB - sqrt(BB^2 - 4 * A46 * ModelValue_1)) / 2
- A46bar = A46 / ModelValue_0
- d(A46)/dt = ModelValue_8 * M * (ARPPtot - A46) / (ModelValue_9 + ModelValue_25 * A88 / ModelValue_0 + ModelValue_29 * (ModelValue_2 - M) / ModelValue_2 + ARPPtot - A46) - ModelValue_6 * Complex
- d(A88)/dt = ModelValue_10 * PKA * (ARPPtot - A88) / (ModelValue_11 + ModelValue_28 * A46 / ModelValue_0 + ARPPtot - A88) - ModelValue_12 * ModelValue_13 * A88 / (ModelValue_14 + A88)
- d(M)/dt = ModelValue_30 * (ModelValue_2 - M) - ModelValue_17 * A88 * M - kpka * PKA * M
- d(PKA)/dt = ModelValue_18 * (ModelValue_3 - PKA) * ModelValue_22^ModelValue_19 / (ModelValue_20^ModelValue_19 + ModelValue_22^ModelValue_19) - ModelValue_21 * A46 * PKA

Parameters
ARPPtot = 10; PP2Atot = 2; MASTtot = 2.7; PKActot = 12; kass = 3.3; kdiss = 0.0033; kcatpp2a = 0.05; kcatmast = 0.0988; kmmast = 0.09; kcatpka = 0.935; kmpka = 1.6; kcatpp1 = 0.5
pp1 = 5; kmpp1 = 1; k88 = 0.01865; kcamp = 0.7; n = 2; KA = 10; k46 = 0.02335; cAMP = 0; a = 0.37526; kpka = 0.097; b = 2.36; r = 1.2
kppx = 0.05; ModelValue_0 (Initial for ARPPtot) = 10; ModelValue_20 (Initial for KA) = 10; ModelValue_2 (Initial for MASTtot) = 2.7; ModelValue_3 (Initial for PKActot) = 12; ModelValue_1 (Initial for PP2Atot) = 2; ModelValue_25 (Initial for a) = 0.37526; ModelValue_28 (Initial for b) = 2.36; ModelValue_22 (Initial for cAMP) = 0; ModelValue_21 (Initial for k46) = 0.02335; ModelValue_17 (Initial for k88) = 0.01865; ModelValue_4 (Initial for kass) = 3.3
ModelValue_18 (Initial for kcamp) = 0.7; ModelValue_8 (Initial for kcatmast) = 0.0988; ModelValue_10 (Initial for kcatpka) = 0.935; ModelValue_12 (Initial for kcatpp1) = 0.5; ModelValue_6 (Initial for kcatpp2a) = 0.05; ModelValue_5 (Initial for kdiss) = 0.0033; ModelValue_9 (Initial for kmmast) = 0.09; ModelValue_11 (Initial for kmpka) = 1.6; ModelValue_14 (Initial for kmpp1) = 1; ModelValue_30 (Initial for kppx) = 0.05; ModelValue_19 (Initial for n) = 2; ModelValue_13 (Initial for pp1) = 5
ModelValue_29 (Initial for r) = 1.2

Initial assignments
- A88 = ARPPtot - A46
- ModelValue_0 = ARPPtot
- ModelValue_20 = KA
- ModelValue_2 = MASTtot
- ModelValue_3 = PKActot
- ModelValue_1 = PP2Atot
- ModelValue_25 = a
- ModelValue_28 = b
- ModelValue_22 = cAMP
- ModelValue_21 = k46
- ModelValue_17 = k88
- ModelValue_4 = kass
- ModelValue_18 = kcamp
- ModelValue_8 = kcatmast
- ModelValue_10 = kcatpka
- ModelValue_12 = kcatpp1
- ModelValue_6 = kcatpp2a
- ModelValue_5 = kdiss
- ModelValue_9 = kmmast
- ModelValue_11 = kmpka
- ModelValue_14 = kmpp1
- ModelValue_30 = kppx
- ModelValue_19 = n
- ModelValue_13 = pp1
- ModelValue_29 = r